Type: protein
Organism: Homo sapiens

Targets:
[this protein] increases the expression of ABCB1 by transcriptional regulation (indirect). PMID 23542036
[this protein] represses the expression of MAOB by transcriptional regulation (indirect). PMID 20980443

Regulator: EAPP
Identifier: Q56P03
Protein name: E2F-associated phosphoprotein